Causal activity model. Organism: Danio rerio.

1. activity of spred1 [mutant phenotype: PMID 33306107]
   is causally upstream of or within regulation of MAPK cascade [mutant phenotype: PMID 33306107]

Gene products: spred1

Model: Regulation of MAPK cascade enabled by spred1 Drer